Target: DYM
Organism: Homo sapiens
Identifier: Q7RTS9
Protein name: Dymeclin

Regulation collected from pathway and interaction resources:
Signalling regulators without a cited paper, each inhibits DYM: HEY2 [Wang]
AR (Androgen receptor) regulates transcription of DYM [HTRIdb; PMID 20610535]
ETV1 (ETS translocation variant 1) induces transcription of DYM [ExTRI, NTNU.Curated; PMID 12855694]
FOXP3 (Forkhead box protein P3) regulates transcription of DYM [HTRIdb; PMID 20554955]

Intercellular roles and location: adhesion, cell adhesion, intracellular, plasma membrane, transmembrane, transmembrane predicted